A drug

Properties:
  Formula: C24H33NO3. C2H2O4
  Exact mass: 473.2414
  Mol weight: 473.56

Efficacy:
  Vasodilator (peripheral), Serotonin receptor antagonist

Targets:
  HTR2A

Pathways of the targets:
  Neuroactive ligand-receptor interaction (hsa04080)

Name of this drug: Nafronyl oxalate (USAN)
KEGG drug D05107
Also called: Naftidrofuryl oxalate; Praxilene (TN)

Classification:
  Anatomical Therapeutic Chemical (ATC) classification > C CARDIOVASCULAR SYSTEM > C04 PERIPHERAL VASODILATORS > C04A PERIPHERAL VASODILATORS > C04AX Other peripheral vasodilators > C04AX21 Naftidrofuryl
  Target-based classification of drugs > G Protein-coupled receptors > Rhodopsin family > Serotonin > HTR2A

Comment:
  ATC code: C04AX21
  Chemical structure group: DG00290

Cross-references:
  CAS: 3200-06-4
  PubChem: 47206832
  LigandBox: D05107
  NIKKAJI: J342.699H
